Pathway figure: Main findings described herein
Paper: 19F NMR Interpretation Complications with 3-Bromo-1,1,1-trifluoroacetone (BTFA) and an Alternative 2-Iodo-N-(2,2,2-trifluoroethyl)acetamide (ITFEA) 19F NMR Probe. Sarah M. Norman, et al. Anal Chem. 2026 Feb 10;98(5). PMC13078613, F1

Caption: Overview of the main findings described herein. (a) Although hydration is well-documented for trifluoromethyl ketones, its presence is infrequently noted within the 19F NMR literature when BTFA (1) is used.1-3 (b) A novel reaction pathway of probe 1 has been revealed when the targeted Cys is at the N-terminus that leads to undesired side products, such as dihydro-1,4-thiazine (3). (c) Probe design inspired by iodoacetamide (IAA, 4) led to the demonstration that 2-iodo-N-(2,2,2-trifluoroethyl)acetamide (ITFEA, 5) is a suitable 19F biomolecular NMR probe
